Urea degradation in Mesorhizobium japonicum (strain LMG 29417 / CECT 9101 / MAFF 303099) (Mesorhizobium loti (strain MAFF 303099))

Class: Nitrogen metabolism

Sub-pathway: CO(2) and NH(3) from urea (urease route)
Step 1 of 1: Urease subunit gamma, gene ureA (mll4948), UniProt Q98CY3, EC 3.5.1.5
  urea + 2 H2O + H(+) = hydrogencarbonate + 2 NH4(+) [RHEA:20557]
  Location: Cytoplasm
  Evidence for the pathway: by sequence model
Step 1 of 1: Urease subunit beta, gene ureB (msl4944), UniProt Q98CY6, EC 3.5.1.5
  urea + 2 H2O + H(+) = hydrogencarbonate + 2 NH4(+) [RHEA:20557]
  Location: Cytoplasm
  Evidence for the pathway: by sequence model
Step 1 of 1: Urease subunit alpha, gene ureC (mll4940), UniProt Q98CY9, EC 3.5.1.5
  urea + 2 H2O + H(+) = hydrogencarbonate + 2 NH4(+) [RHEA:20557]
  Cofactors: Ni cation
  Location: Cytoplasm
  Evidence for the pathway: by sequence model
